# SWI4 regulon (part 1 of 2)

Organism: Saccharomyces cerevisiae S288c
Source: YEASTRACT+
Targets: 2176 genes: 524 with DNA binding evidence, 1918 with expression evidence, 266 with both
Sign: positive means that the factor raises the gene's expression

ChIP (direct evidence; Cosma 1999, PMID 10319811). Strain S288c. Condition: cell cycle dependent expression. Genes bound (2):
HO, CLN2

Chip-on-chip (direct evidence; Simon 2001, PMID 11572776). Strain S288c. Genes bound (2):
YRF1-1, TSL1

Chip-on-chip (direct evidence; Horak 2002, PMID 12464632). Strain S288c. Genes bound (13):
HCM1, YHP1, PLM2, SWI4, TOS8, POG1, YAP5, TOS4, YOX1, SOK2, TYE7, NDD1, CLN2

EMSA (direct evidence; Dirick 1992, PMID 1608451). Strain S288c. Genes bound (1):
CDC21

ChIP (direct evidence; Ashe 2008, PMID 18160399). Strain S288c. Condition: YPD medium; mid-log phase. Genes bound (3):
RNR1, CLN2, SVS1

ChIP (direct evidence; Kim 2008, PMID 18268013). Strain S288c. Condition: YPD medium; mid-log phase. Genes bound (1):
GSC2

Oligonucleotide affinity chromatography (direct evidence; Verma 1991, PMID 1871128). Strain S288c. Genes bound (1):
CDC21

ChIP (direct evidence; Wang 2009, PMID 19823669). Strain S288c. Condition: cells synchronized in G1 (growth in YEP+2% raffinose). Genes bound (1):
CLN2

ChIP (direct evidence; Ferrezuelo 2010, PMID 20573214). Strain S288c. Condition: YPD medium + alpha-factor. Genes bound (4):
VRG4, STU2, SVS1, ERP2

ChIP (direct evidence; Ferrezuelo 2010, PMID 20573214). Strain S288c. Condition: YPD medium; mid-log phase. Genes bound (4):
VRG4, STU2, SVS1, ERP2

EMSA (direct evidence; Eriksson 2011, PMID 21115727). Strain S288c. Condition: Cells were grown in synthetic complete (SC) medium to an optical density at 600 nm (OD600) of ∼0.5. Cultures were synchronized with α-factor (10 μg/ml) for 2 h at 30°C. Genes bound (2):
HTB1, HTA1

ChIP (direct evidence; Takahata 2011, PMID 21840992). Strain S288c. Condition: YPD medium; mid-log phase. Genes bound (2):
HO, CLN2

ChIP (direct evidence; Harris 2013, PMID 23593391). Strain S288c. Genes positively regulated (1):
CLN2

ChIP (direct evidence; Dionne 2013, PMID 23690630). Strain S288c. Genes positively regulated (1):
TLC1

ChIP (direct evidence; Busnelli 2013, PMID 24084603). Strain S288c. Condition: Grown in synthetic medium containing 2% glucose, synchronized in G1-phase by α-factor treatment and released. . Genes bound (2):
CLN2, CLB5

RT-PCR - wt vs mutant promoter sequence (direct evidence; Yarrington 2015, PMID 25512608). Strain S288c. Condition: YAPD medium; logarithmically grown strains. Genes positively regulated (1):
HO

ChIP (direct evidence; Yarrington 2016, PMID 26627840). Strain S288c. Condition: logarithmically growing cells. Genes positively regulated (1):
HO

ChIP (direct evidence; Hendler 2017, PMID 28505153). Strain 15Daub. Condition: Alpha factor arrested cultures . Genes bound (6):
MCD1, ELO1, PRY2, PCL1, NRM1, CLN2

ChIP (direct evidence; PMID 39285615). Strain W303-1a. Condition: SC medium (cell cycle). Genes bound (3):
RNR1, SRL3, CLN2

DNA footprinting (direct evidence; Koch 1996, PMID 8566747). Strain S288c. Condition: cell cycle mutant arrested in G1. Genes bound (1):
CLN2

EMSA (direct evidence; Partridge 1997, PMID 9083033). Strain S288c. Condition: YPD medium; mid-log phase. Genes bound (1):
HO

Chip-on-chip (direct evidence; Iyer 2001, PMID 11206552). Strain S288c. Condition: alpha-factor treated cells. Genes bound (143):
TOS1, YSY6, KAR4, AGP1, BUD31, HO, MRX19, VCX1, PSA1, ATP16, IPT1, RAD55, CCW22, GTB1, MHR1, GIC2, HXT3, APT2, YHP1, RPL37B, GIN4, AGE1, API2, SNA2, PAU10,
YDR543C, YDR544C, YEL075C, YEF1, YEL008W, ARG56, SWI4, YFL064C, TOS3, SRM1, PDR1, PMA1, BRP1, SNU71, KSS1, PIL1, YGR107W, CLB6, YGR139W, RSR1, CRH1, TOS2, SCW4, COS6, YHL049C,
ERG11, GIC1, AHT1, IMD2, YHR217C, YHR219W, YIL177C, CCT2, AYR1, SIM1, YAP5, YJL225C, ELO1, SWE1, CIS3, BFA1, MCH2, GFA1, APE1, YKL102C, MTC2, YKL097C, CWP2, PRI2, LAC1,
FPT1, YKR041W, YLL067C, YLL066C, RAX2, CCW12, YLR111W, YLR112W, YPS3, TOS4, YLR184W, ECM38, CHS5, SPO77, PAU4, YRF1-4, YML133C, TSA1, SOK2, YMR135W-A, FPY1, CIK1, SCW10, YMR306C-A, YRF1-6,
YNL338W, RPL18B, TRF5, RFC3, WSC2, PRM1, PDR16, SUN4, HHT2, LRO1, HXT11, PTH4, SHR5, HTZ1, CSI2, AZF1, DGA1, ENV9, YOR248W, YOR314W, YOR342C, YOR343C, TYE7, NDD1, ATF1,
YRF1-7, CLN2, FMP40, SVS1, HHO1, SUR1, LCL1, ARR3, YPR203W, CLN3, LTE1, YBL111C, YBL109W, PET9, ALG14, SLM4, TOK1, PRY1

Chip-on-chip (direct evidence; Iyer 2001, PMID 11206552). Strain S288c. Condition: benomyl stress. Genes bound (143):
TOS1, YSY6, KAR4, AGP1, BUD31, HO, MRX19, VCX1, PSA1, ATP16, IPT1, RAD55, CCW22, GTB1, MHR1, GIC2, HXT3, APT2, YHP1, RPL37B, GIN4, AGE1, API2, SNA2, PAU10,
YDR543C, YDR544C, YEL075C, YEF1, YEL008W, ARG56, SWI4, YFL064C, TOS3, SRM1, PDR1, PMA1, BRP1, SNU71, KSS1, PIL1, YGR107W, CLB6, YGR139W, RSR1, CRH1, TOS2, SCW4, COS6, YHL049C,
ERG11, GIC1, AHT1, IMD2, YHR217C, YHR219W, YIL177C, CCT2, AYR1, SIM1, YAP5, YJL225C, ELO1, SWE1, CIS3, BFA1, MCH2, GFA1, APE1, YKL102C, MTC2, YKL097C, CWP2, PRI2, LAC1,
FPT1, YKR041W, YLL067C, YLL066C, RAX2, CCW12, YLR111W, YLR112W, YPS3, TOS4, YLR184W, ECM38, CHS5, SPO77, PAU4, YRF1-4, YML133C, TSA1, SOK2, YMR135W-A, FPY1, CIK1, SCW10, YMR306C-A, YRF1-6,
YNL338W, RPL18B, TRF5, RFC3, WSC2, PRM1, PDR16, SUN4, HHT2, LRO1, HXT11, PTH4, SHR5, HTZ1, CSI2, AZF1, DGA1, ENV9, YOR248W, YOR314W, YOR342C, YOR343C, TYE7, NDD1, ATF1,
YRF1-7, CLN2, FMP40, SVS1, HHO1, SUR1, LCL1, ARR3, YPR203W, CLN3, LTE1, YBL111C, YBL109W, PET9, ALG14, SLM4, TOK1, PRY1

Chip-on-chip (direct evidence; Iyer 2001, PMID 11206552). Strain S288c. Genes bound (91):
EXO5, SPB1, HCM1, PCL2, MCD1, SNF11, SED1, YDR222W, SUR2, YDR442W, PPN1, PLM2, YRF1-1, YEL074W, UTR2, MIT1, RNR1, LSM4, YER189W, YFL063W, YGL177W, TOS8, ERG4, PMC1, MSB2,
BUD9, CLB1, CLD1, CBF2, YGR153W, PET54, YRF1-3, COS8, YHR218W, YIL141W, POG1, MNN5, KCH1, HSL1, CWP1, MMO1, CAP1, UTH1, HOG1, RPL37A, EXG1, FKS1, YLR462W, YRF1-5, COS3,
YOX1, SPO20, GAT2, SPT21, CLN1, FKS3, GAS1, YNL337W, TOS6, CLA4, PCL1, POP3, CAF120, AQR1, HHF2, NRM1, SKM1, ZEO1, TOS7, PLB3, CIM1, SRL1, SFG1, NUD1, AMF1,
PAU21, BBP1, FLC1, NAN1, CLB2, KRE6, YPR202W, YAT1, YAR075W, YBL108W, YBL029W, YBR071W, ECM33, SRS2, YPR204W, LYS20

Chip-on-chip (direct evidence; Simon 2001, PMID 11572776). Strain S288c. Condition: YPD medium; mid-log phase. Genes bound (47):
HO, PCL2, PSA1, HTB1, HTA1, GIC2, GIN4, UTR2, MNN1, RNR1, SWI4, BEM2, YER189W, YRF1-2, OCH1, MSB2, BUD9, CLB6, YGR151C, RSR1, SCW4, GIC1, SKG6, SIM1, ELO1,
CDC6, SWE1, CIS3, CWP1, EXG1, FKS1, SPT21, CLN1, YRF1-6, PCL1, PDR16, AGA1, HTZ1, PLB3, NDD1, CLN2, SVS1, HHO1, CLB2, HTA2, HTB2, YBR071W

Chip-on-chip (direct evidence; Lee 2002, PMID 12399584). Strain S288c. Condition: YPD medium; mid-log phase. Genes bound (222):
YBR113W, TOS1, YSY6, KAR4, YCR064C, BUD31, HCM1, HO, YDL186W, VCX1, PCL2, CDC48, PSA1, STP4, YDR010C, CCW22, HTB1, HTA1, ADK1, SIR4, EXG2, GIC2, APT2, YDR442W, YHP1,
PPN1, TSA2, RPL37B, PLM2, GIN4, YDR509W, API2, SNA2, YDR526C, RBA50, YEF1, UTR2, GIM4, MNN1, NOP16, YER010C, ARG56, RNR1, ICP55, YER079W, SWI4, LSM4, FTR1, ECM32, BMH1,
IGD1, FZF1, SHE10, TOS3, RPL9A, SRM1, OCH1, BRP1, MCY1, SNU71, MSB2, KSS1, BUD9, YGR050C, CLB6, YGR151C, RSR1, YGR153W, CRH1, HIP1, TOS2, PET54, SOL4, SCW4, GIC1,
PAN5, SKG6, PEX28, CCT2, AYR1, SIM1, POG1, YAP5, YIR020C, ELO1, CDC6, SWE1, MNN5, ATG36, GON7, CIS3, RPA34, BFA1, KCH1, HMS2, BAT2, MCH2, APE1, MTC2, YKL097C,
CWP2, CWP1, YJU2, PRI2, LAC1, CAP1, FPT1, PRY2, YKR040C, YKR041W, UTH1, SRP40, PTR2, SPT8, ERG3, RAX2, YLR255C, HAP1, ECM38, EXG1, HRI1, CHS5, MID2, SPO77, DIF1,
LSM3, MRPL4, GTR1, CUE4, TSL1, TSA1, YOX1, PLB2, SOK2, SPO20, NAT4, MOT3, GID8, YMR135W-A, GAT2, PSO2, RPS16A, FDO1, FPY1, SPT21, YMR194C-A, CIK1, CLN1, ROT1, ATR2,
YMR304C-A, SCW10, FKS3, YMR306C-A, PSE1, RPL18B, TOS6, TRF5, CLA4, MON2, YNL296W, MRX6, RFC3, PCL1, PDR16, URE2, YNL179C, RPS3, MVD1, AGA1, HXT11, HPF1, PTH4, SKM1, TOS7,
HTZ1, PLB3, RCL1, RUP1, GAC1, ENV9, SRL1, YOR248W, YOR314W, SFG1, TYE7, NDD1, NUD1, ATF1, PLC1, ACM1, CLN2, SVS1, HHO1, NAN1, KAP120, LCL1, LEE1, YPL025C, RMI1,
IRC15, HAA1, SUT2, CMR3, CLB2, CLB5, YPR148C, PET9, MCM2, HTA2, ALG14, YBR071W, ECM8, SLM4, ECM33, YGR109W-B, YGR109W-A, RDN5-6, YLR256W-A, HXT12, SUP3, YNCD0003W

Chip-on-chip (direct evidence; Harbison 2004, PMID 15343339). Strain S288c. Condition: YPD medium; mid-log phase. Genes bound (160):
CYC8, RAD16, TOS1, YSY6, YCR064C, HCM1, HO, YDL187C, VMA1, PCL2, CDC48, PSA1, YDR010C, SNQ2, HTB1, HTA1, SIR4, GIC2, APT2, YDR442W, YHP1, PPN1, TSA2, RPL37B, PLM2,
GIN4, GNP1, YDR509W, SMT3, YDR526C, UTR2, MNN1, TIR1, RNR1, ICP55, YER079W, SWI4, LSM4, FTR1, LSM5, BMH1, IGD1, HXK2, VID30, TOS3, OCH1, SNU71, MSB2, BUD9, YGR050C,
CLB6, YGR151C, RSR1, YGR153W, CRH1, YGR190C, TOS2, MGA1, SCW4, GIC1, SKG6, PEX28, SIM1, QDR2, VHR1, YIR020C, ELO1, CDC6, SWE1, MNN5, ATG36, GON7, CIS3, KCH1, BAT2,
APE1, YKL097C, CWP2, CWP1, MMO1, LAC1, CAP1, FPT1, PRY2, YKR040C, UTH1, PTR2, PDC1, SPT8, ERG3, RAX2, YLR255C, HAP1, EXG1, MID2, MRPL4, CUE4, TSL1, YOX1, SOK2,
SPO20, MOT3, GID8, GAT2, FDO1, SPT21, CLN1, ATR2, YMR304C-A, SCW10, FKS3, YMR306C-A, GAS1, PSE1, RPL18B, TOS6, CLA4, MON2, MRX6, PCL1, PDR16, RPS3, AGA1, PTH4, SKM1,
HTZ1, PLB3, RUP1, SFL1, ENV9, SRL1, YOR248W, SFG1, TYE7, NDD1, NUD1, AMF1, ACM1, SVS1, HHO1, NAN1, LCL1, YPL025C, RMI1, SUT2, CMR3, CLB2, KRE6, HTA2, HTB2,
ALG14, YBR071W, SLM4, ECM33, CSH1, YGR109W-B, YGR109W-A, YLR256W-A, YPR158C-D, YPR158C-C

Chip-on-chip (direct evidence; Workman 2006, PMID 16709784). Strain S288c. Genes bound (239):
TDA8, YAL064W, CYC8, RAD16, TOS1, YSY6, EXO5, SPB1, BUD31, HCM1, RAD18, SSK22, GIT1, HO, PSA1, STP4, SIT4, MCD1, BAP3, HEM12, SED1, MRX16, SND1, CCT6, YDR222W,
HTB1, HTA1, GIC2, APT2, YHP1, PPN1, GIN4, RBA50, UTR2, IRC22, MNN1, RNR1, SWI4, LSM4, PET122, OXA1, SEC53, MDJ1, HSP12, HXK2, STR3, TOS3, MPT5, RPL9A, TOS8,
OCH1, PNC1, VIR1, PDR1, ERG4, SNU71, MSB2, BUD9, PIL1, CLB1, CLB6, TPO2, CBF2, RSR1, YGR153W, CRH1, TOS2, PET54, PHO81, YHB1, MGA1, RIE1, NOP19, SCW4, MAL11,
MAL12, RIM101, SMF2, GIC1, PAN5, SKG6, PEX28, SSL2, CCT2, AXL2, SIM1, RNR3, RPL34B, FLO11, MRS1, ELO1, CDC6, SWE1, MNN5, CIS3, RPE1, YJL118W, RBH2, KCH1, BAT2,
MCD4, KTI12, HAP4, APE1, HSL1, CWP2, CWP1, PHD1, LAC1, CAP1, FPT1, PRY2, UTH1, TRM2, SRP40, PTR2, MLH2, RAX2, CCW12, HOG1, YPS1, YPS3, YLR125W, ACS2, YLR162W,
TOS4, RPL37A, EMG1, BNA5, EST1, TOP3, NDL1, HAP1, EXG1, MID2, FKS1, VPS71, YOX1, PLB2, SOK2, SPO20, MOT3, TVP18, ABF2, GID8, GAT2, FDO1, SPT21, ICY1, CLN1,
ATR2, SCW10, FKS3, GAS1, PSE1, RPL18B, TOS6, TRF5, CLA4, PCL1, CAF40, WSC2, POP3, HCH1, CAF120, PDR16, URE2, CHS1, RHO5, RPS3, PMS1, AQR1, HHT2, HHF2, NRM1,
CPR8, AGA1, PTH4, SKM1, ZEO1, TOS7, HTZ1, PLB3, MDM12, COQ10, CSI2, TOP1, BUB3, CIM1, ATG40, PDR5, GAC1, SYC1, ENV9, SRL1, SPS4, SFG1, YOR342C, NDD1, AMF1,
ACM1, CLN2, BBP1, SVS1, YPL162C, HHO1, NAN1, SPC29, YPL068C, SUR1, LCL1, SKS1, RMI1, HAL1, SUT2, YPR015C, CLB2, CLB5, THI22, YPR148C, NCE102, KRE6, YBL029C-A, YBL029W, MCM2,
DSF2, REG2, ALG14, YBR071W, SLM4, ECM33, RPG1, POL30, PRY1, YDR524C-B, YIR018C-A, YKL096C-B, CMC4, YOL019W-A

ChIP (direct evidence; Venters 2009, PMID 19124666). Strain S288c. Genes bound (95):
TOS1, HO, PCL2, PSA1, HTB1, GIC2, YHP1, PPN1, GIN4, SNA2, UTR2, HYP2, MNN1, TIR1, YER076C, LSM4, SEC53, EPL1, QCR6, YGL230C, YGR035C, CLB6, CRH1, TOS2, SCW4,
WSC4, RIM101, GIC1, AXL2, SIM1, RHO3, XBP1, PDR11, YJL218W, SWE1, CIS3, MCD4, CWP2, MNR2, CAP1, PRY2, STU2, YLR108C, CCW12, TOS4, CDC123, EXG1, YOX1, PLB2, MOT3,
NCW1, ICY1, CLN1, SCW10, FKS3, RPL18B, CLA4, PCL1, POP3, CAF120, HHT2, PUB1, PBI2, MDH2, MDY2, MAM3, TOS7, PLB3, CSI2, PDR5, PNS1, STE4, MCP1, SRL1, SFG1,
AMF1, YRF1-7, CLN2, BBP1, GUP2, SVS1, CAR1, YPL068C, SUT2, SNT309, CLB5, SKI3, SLM4, ECM33, SRS2, YDR524C-B, YER138C, YER188C-A, YGL007C-A, YDR261C-D

ChIP-exo (direct evidence; Rossi 2021, PMID 33692541). Strain BY4741. Condition: YPD medium, 25.C. Genes bound (135):
TOS1, YSY6, YCR025C, BUD31, HO, PSA1, PRM7, BSC1, GAL3, SNQ2, ENA5, ENA2, IPT1, RAD55, SED1, GTB1, YDR222W, GIC2, APT2, SSN2, YHP1, PPN1, RPL37B, PLM2, GIN4,
API2, SNA2, GLY1, IES6, UTR2, ANP1, UTR5, HYP2, MIT1, TIR1, SWI4, LSM5, GAT1, QCR6, PHO4, PNC1, BRP1, SNU71, KSS1, BUD9, CLB6, CRH1, TOS2, SCW4, WSC4,
CUP1-1, RPP1, YHR214W, CCT2, SIM1, RGI2, VHR1, FLO11, CDC6, SWE1, CIS3, RSM7, YJR115W, YKL102C, HSL1, YKL097C, CWP2, CWP1, CAP1, PRY2, YKR041W, UTH1, SPT8, CCW12, HOG1,
YLR156W, TOS4, RSO55, EXG1, MID2, FKS1, DIF1, CAR2, PLB2, YMR007W, SOK2, YMR122C, NCW1, GID8, CLN1, FKS3, GAS1, PCL1, WSC2, PDR16, ELA1, LRO1, NRM1, SHR5, ZEO1,
PLB3, ATG40, PDR5, ENV9, SRL1, YOR342C, TYE7, PUT4, NDD1, NUD1, CLN2, FMP40, FLC1, YPL162C, LCL1, SKS1, RMI1, SUT2, CLB2, KRE6, YAT1, YBL029C-A, ALG14, YBR071W, SLM4,
ECM33, PRY1, PRY3, YCR024C-B, YDR524C-B, YHR213W-A, YIR018C-A, YLR156C-A, YHR213W-B, RDT1

Northern blot - wt vs TF mutant (indirect evidence; Reinoso-Martín 2003, PMID 14665455). Strain S288c. Condition: exposure to the antifungal drug caspofungin. Genes negatively regulated (1):
HSP150

Northern blot - wt vs TF mutant (indirect evidence; Bean 2005, PMID 15965243). Strain S288c. Condition: Expression along cell cycle. Genes positively regulated (17):
HCM1, PCL2, YHP1, RNR1, PUP3, CLB6, SIM1, CDC6, RAD27, CDC45, YOX1, CLN1, PCL1, CDC21, CLN2, CLB2, HTA2

Microarray analysis - wt vs TF mutant (indirect evidence; Bean 2005, PMID 15965243). Strain S288c. Genes regulated, sign not stated (5):
DUN1, CWP1, EXG1, SPT21, CLB5

Northern blot - wt vs TF mutant (indirect evidence; Bean 2005, PMID 15965243). Strain S288c. Condition: Expression along cell cycle. Genes negatively regulated (5):
ERP3, PLM2, MSB2, ELO1, TOS4

 (Dirick 1992, PMID 1608451). Strain S288c. Genes regulated, sign not stated (3):
RNR1, CLN1, CLN2

Northern blot - wt vs TF mutant (indirect evidence; Dohrmann 1992, PMID 1730413). Strain S288c. Condition: YPD medium; mid-log phase. Genes positively regulated (1):
CTS1

 (Ogas 1991, PMID 1832336). Strain S288c. Genes regulated, sign not stated (4):
HO, CLN1, PCL1, CLN2

 (Nasmyth 1991, PMID 1832338). Strain S288c. Genes regulated, sign not stated (2):
CLN1, CLN2

lacZ - wt vs TF mutant (indirect evidence; Shaner 2008, PMID 18478233). Strain S288c. Condition: Yeast strains were grown to mid-log phase (OD600» 0.6) at 30°C and ß-galactosidase activity assayed after a 1.5 h heat shock at 37°C. Genes positively regulated (1):
PST1

 (Verma 1991, PMID 1871128). Strain S288c. Genes regulated, sign not stated (1):
CDC6

RT-PCR - wt vs TF mutant (indirect evidence; Lotito 2009, PMID 19094980). Strain S288c. Condition: 5mM camptothecin 5h. Genes positively regulated (2):
RNR1, POL30

RT-PCR - wt vs TF mutant (indirect evidence; Lotito 2009, PMID 19094980). Strain S288c. Condition: Control - 0.05% dimethyl sulfoxide. Genes positively regulated (1):
RNR4

Northern blot - wt vs TF mutant (indirect evidence; Gong 2009, PMID 19150335). Strain BY4741. Condition: YPD 30.C. Genes positively regulated (1):
REV7

RT-PCR - wt vs TF mutant (indirect evidence; Gong 2009, PMID 19150335). Strain BY4741. Condition: YPD 30.C. Genes positively regulated (1):
REV7

lacZ - wt vs TF mutant (indirect evidence; Truman 2009, PMID 19805511). Strain S288c. Condition: Heat shock. Genes positively regulated (1):
GSC2

lacZ - wt vs TF mutant (indirect evidence; Truman 2009, PMID 19805511). Strain S288c. Condition: YPD medium; mid-log phase. Genes positively regulated (1):
CLN2

RT-PCR - wt vs TF mutant (indirect evidence; Chavel 2010, PMID 20333241). Strain SIGMA1278b. Condition: wt vs DELTAswi4: total RNA was isolated from 25 ml cultures grown in YEP GAL for 8h. Genes negatively regulated (2):
MSB2, FLO11

lacZ - wt vs TF mutant (indirect evidence; Kahana 2010, PMID 20739709). Strain S288c. Genes positively regulated (1):
IME1

 (Wittenberg 1990, PMID 2142620). Strain S288c. Genes regulated, sign not stated (2):
CLN1, CLN2

Western blot - wt vs TF mutant (indirect evidence; Davidson 2012, PMID 22234187). Strain S288c. Condition: Logarithmically growing cells  arrested in G1 with alpha factor. Genes positively regulated (2):
RNR4, RNR3

GFP - wt vs TF mutant (indirect evidence; Denby 2012, PMID 22355134). Strain S288c. Condition: Normoxia. Genes negatively regulated (1):
SWI4

Luciferase - wt vs TF mutant (indirect evidence; Tennen 2013, PMID 23261051). Strain S288c. Condition: Grown to mid-exponential phase (OD600 = 0.4) in synthetic medium lacking leucine (−LEU). Genes positively regulated (1):
MSH2

lacZ - wt vs TF mutant (indirect evidence; Kahana-Edwin 2013, PMID 24236068). Strain S288c. Condition: diploid cells - nitrogen starvation. Genes positively regulated (1):
IME1

RT-PCR - wt vs TF mutant (indirect evidence; Nishida 2014, PMID 24378717). Strain S288c. Condition: 40% Isooctane. Genes positively regulated (1):
WSC3

RNA-seq - wt vs TF mutant (indirect evidence; Hendler 2017, PMID 28505153). Strain 15Daub. Condition: Strains were synchronized with alpha-factor and gene Indirect was measured at two time points (0, 30 minutes) after release. . Genes positively regulated (4):
YDR133C, CCW22, SDL1, YKR012C

RT-PCR - wt vs. TF mutant (indirect evidence; Matos 2021, PMID 34062255). Strain BY4741. Condition: Cells were cultivated to exponential phase in YPD medium and G1 synchronized with alpha factor. Cells were then released in minimal medium (SD medium) and harvested after 45 or 60 min. Genes negatively regulated (1):
YPC1

RT-PCR - wt vs. TF mutant (indirect evidence; Matos 2021, PMID 34062255). Strain BY4741. Condition: Cells were cultivated to exponential phase in YPD medium and G1 synchronized with alpha factor. Cells were then released in minimal medium (SD medium) and harvested after 30 or 45 or 60 or 75 min. Genes positively regulated (1):
TSC10

RT-PCR - wt vs. TF mutant (indirect evidence; Matos 2021, PMID 34062255). Strain BY4741. Condition: Cells were cultivated to exponential phase in YPD medium and G1 synchronized with alpha factor. Cells were then released in minimal medium (SD medium) and harvested after 30 min. Genes positively regulated (5):
LCB2, SUR2, LAC1, SCS7, SUR1

RT-PCR - wt vs. TF mutant (indirect evidence; Matos 2021, PMID 34062255). Strain BY4741. Condition: Cells were cultivated to exponential phase in YPD medium and G1 synchronized with alpha factor. Cells were then released in minimal medium (SD medium). Genes positively regulated (1):
CLN2

Beta-gal - wt vs TF mutant (indirect evidence; PMID 39285615). Strain W303-1a. Condition: SC medium (cell cycle). Genes positively regulated (1):
SRL3

Beta-gal - wt vs TF mutant (indirect evidence; PMID 40816512). Strain BY4743. Condition: YPD medium. Genes negatively regulated (1):
CMK2

Beta-gal - wt vs TF mutant (indirect evidence; PMID 40816512). Strain BY4743. Condition: YPD medium + 0.2M CaCl2 (calcium stress). Genes positively regulated (1):
CMK2

 (Nasmyth 1983, PMID 6339953). Strain S288c. Genes regulated, sign not stated (1):
HO

 (Piatti 1995, PMID 7641697). Strain S288c. Genes regulated, sign not stated (1):
CDC6

 (Ram 1995, PMID 7828729). Strain S288c. Genes regulated, sign not stated (1):
FKS1

 (Schwob 1993, PMID 8319908). Strain S288c. Genes regulated, sign not stated (1):
CLB5

 (Foster 1993, PMID 8497280). Strain S288c. Genes regulated, sign not stated (1):
SWI4

Northern blot - wt vs TF mutant (indirect evidence; Toone 1995, PMID 8846775). Strain W303. Condition: SC medium 37.C. Genes positively regulated (1):
CLN1

Northern blot - wt vs TF mutant (indirect evidence; Igual 1996, PMID 8890173). Strain W303. Condition: YPD medium 37.C. Genes positively regulated (1):
FKS1

lacZ - wt vs TF mutant (indirect evidence; Partridge 1997, PMID 9083033). Strain S288c. Condition: YPD medium; mid-log phase. Genes positively regulated (1):
CLN1

Microarray analysis - wt vs TF overexpression (indirect evidence; Chua 2006, PMID 16880382). Condition: Cells grown in selective medium supplemented with 2% raffinose before induction with 2% galactose for 3 h. Genes negatively regulated (158):
TIM12, PHO3, PHO5, AMN1, POP7, MCM7, ATG12, ERT1, MIC12, YPT10, HTL1, RIM1, IMG2, YCR090C, YCR102C, MPH2, YDL241W, ARF1, FAP7, EXP1, CYK3, MRK1, RPC11, CAB5, IPK1,
HXT7, MFA1, SNA2, SIT1, MCM3, URA3, NOP16, SBH2, PHM8, ERG28, JHD1, DSE1, HXT10, BLM10, LOC1, IRC6, OST5, RPB9, HOP2, AGA2, CWH41, TFG2, DPC29, BUD9, RME1,
YGR045C, MRPL25, ASK10, IPI1, DSE2, IMP3, SPO16, RTT107, PHO12, SUC2, QDR2, FMC1, BMT5, EFM4, RGI2, BAR1, URM1, MPH1, REE1, RFA3, FAR1, ASF1, PAM16, NOP9, LSM8,
PET191, CDC8, CPA2, PIR1, TOA2, MDM35, LAC1, MRPL20, YLL054C, BRE2, SMC4, YLR179C, YKE2, PIG1, MCM5, SMD2, CTS1, BDF1, INA1, YML108W, CUE4, BET5, SMA2, SML1, RCF1,
UNG1, IMP2, TVP18, CTF18, SNZ1, PSO2, YIM1, GAS3, MRPL44, RNT1, GOT1, LIP1, EGT2, ATX1, BNI5, IBD2, MFA2, YNL134C, SPC98, NIS1, SUN4, BOP3, GPI15, EFM6, LRO1,
MRPL50, DSE4, ENB1, HXT11, PSF3, NOP8, PFK27, GAS4, PTH4, MSE1, ESC8, SFM1, AKR2, PEP12, RSB1, ETT1, MSA1, TPO4, UAF30, RAD17, CIN2, NIP7, TGS1, EEB1, RPL43A,
SNT309, ISR1, PHO11, YBL028C, NRG2, TIP1, TAT1, ALG14

Microarray analysis - wt vs TF mutant (indirect evidence; Chua 2006, PMID 16880382). Condition: Cells grown in synthetic medium supplemented with 2% dextrose. Genes negatively regulated (164):
PHO3, PHO5, LYS2, ICS2, AMN1, COS111, NGR1, MAL32, FUS1, SRD1, HMRA1, YDL177C, RAM1, MTF2, PRP9, AFR1, MSH6, RVB1, REF2, GCD6, TCP1, AHA1, SPR28, TRS23, RKM4,
DIN7, MHR1, YPQ2, MUS81, TOM1, HEH2, PFA5, MFA1, MRPL28, GIN4, GRH1, GPP2, YER138W-A, RTR1, SPI1, HSP12, HXK1, LYS5, ITC1, GPG1, DUO1, NQM1, YGR045C, FMP48, PEF1,
DBF2, DRN1, VAS1, CLD1, UPA1, YHL042W, OTU2, GPA1, PCL5, SKG6, PRM5, FAF1, BAR1, ASG7, STE18, MCM22, STE6, PIR3, MCR1, APE1, AUR1, IRS4, UTH1, SRL3, NFG1,
XDJ1, APC2, DIP2, ASP3-3, YLR159W, TFS1, GSY2, YLR297W, TAD3, KAP95, IKI3, SST2, FMP27, MDM1, CDC5, CTF18, MGR3, ALD3, DDR48, SPT21, TRS130, RRP5, GAD1, PSE1, CUS2,
RTC4, CUZ1, MFA2, NCE103, ATG3, BUD17, PDR18, ARG1, DDR2, TAT2, TLG2, SSP2, PUT4, HAP5, NDD1, NUD1, AMF1, RDR1, FRE3, FIT2, FRE5, YOR385W, FDH1, FEX1, HSP33,
ERR1, PAU21, YPL264C, YPL257W, MF(ALPHA)1, TGS1, RDS2, HOS3, YPL108W, MSD1, FMP30, MSY1, SSU1, ELP3, SEC16, YTA6, ECM23, MRPS16, RQC2, CHL1, AEP3, ULA1, HAT1, SDD4, ATG11,
ASA1, NOC4, ORC4, GIP4, MDM10, PHO11, URA7, FUS3, SLA1, YRO2, TIP1, RDH54, PRY1, YLR035C-A

Microarray analysis - wt vs TF overexpression (indirect evidence; Chua 2006, PMID 16880382). Condition: Cells grown in selective medium supplemented with 2% raffinose before induction with 2% galactose for 3 h. Genes positively regulated (250):
FES1, YBR138C, YSW1, SSE2, SDS24, SWC5, ENP1, POP4, MAL32, VAC17, ADY2, POL4, HSP30, YCR101C, RDS1, HBT1, PCL2, YDL124W, YET3, GPM2, SLX5, MCD1, NTH1, HEM13, SED1,
HSP42, UME6, ADR1, YDR239C, VHS1, MET32, SUR2, GIC2, NKP1, PDR15, YHP1, EMI2, YDR541C, DSF1, EDC2, GPP2, ICL1, RNR1, ALD5, DOT6, SHC1, SSA4, SWI4, SPR6, SPI1,
SNO3, HSP12, HXK2, RMR1, ZIP2, AMS1, MET13, VPS73, PYC1, VIR1, ALK1, LEU1, MSB2, ERV1, GSC2, GCD2, CTT1, CLB6, YGR111W, DAM1, MEP1, TPO2, CBF2, BTN2, ECL1,
RNR4, CRH1, TDH3, XKS1, SOL4, GND2, RAD2, SCW4, MAL12, YHL026C, RIM4, YHR022C, SLT2, YHR033W, PCL5, YHR078W, RTC3, APE4, SPO12, THP2, FMO1, OYE2, ERG9, YHR213W, YHR214W,
CSS1, GUT2, RRD1, OM45, XBP1, SGA1, PKP1, TIR3, RPR2, PIR5, CIS3, YJL107C, RNR2, MRX12, MET3, BUD4, YJR096W, TDA4, DAL5, URA1, NNR2, RPT1, HSL1, CWP2, CWP1,
YJU3, SRX1, STB6, PHD1, SPC42, MAE1, PUT3, YKR045C, CCP1, SRP40, HSP104, NFG1, ERG3, RAX2, YPS1, ACE2, SPE4, RFX1, TFS1, HCR1, EST1, THI7, EXG1, YLR326W, GAS2,
ORM2, LUG1, MSC1, TSL1, SUR7, AIM32, HXT2, MOT3, VPS20, PGM2, PKR1, GAT2, ALD3, DDR48, ICY1, ADG3, GAD1, HOR7, TOS6, PCL1, ALP1, ZWF1, VAC7, NCE103, PBI2,
SIS1, NRM1, PUL3, YNR071C, HPF1, PHM7, TOS7, CSI2, STI1, ASE1, SLD7, NRT1, TGL5, LPX1, SIA1, PDR5, ISN1, PNS1, DCI1, THI72, SRL1, APC5, SNF2, YOR302W, CPA1,
SPS4, YOR338W, RPA43, TYE7, PUT4, CIN1, GDS1, HSP32, ACM1, CLN2, BBP1, ATG41, SRP68, HSP82, USV1, NAB3, SVS1, YPL150W, HHO1, SYH1, YPL088W, MUK1, YPL068C, HTC1, RGL1,
LEE1, SMA1, IRC15, CIP1, AIM45, HAL1, YPR015C, ROX1, CLB2, CLB5, NCE102, SUE1, TPO3, OPT2, SWH1, YAR068W, SEA4, ATG8, ACH1, GAL10, CHS2, YRO2, HSP26, LOH1, YIL171W

Microarray analysis - wt vs TF mutant (indirect evidence; Chua 2006, PMID 16880382). Condition: Cells grown in synthetic medium supplemented with 2% dextrose. Genes positively regulated (90):
SLX5, NHP10, MRX16, YDR222W, PIB1, FCF1, XRS2, YRA1, CAD1, YHP1, FPR2, YEA6, PET117, RPH1, NIC96, TAN1, SKI8, RPS26A, STR3, GTS1, DBP3, PDR1, YGR035C, RPL11B, MTR3,
ENO1, FOL2, ARD1, BCD1, CIC1, CSS1, SLM1, RPR2, CHS6, PET191, YUH1, YJR149W, HOT13, MPE1, OSH6, ECM9, TFA2, PUF3, PAM18, YLR031W, SMF3, YLR036C, YLR152C, TAG1, COQ11,
SEC72, EXG1, YLR326W, ROM2, BER1, GAB1, HUG1, IMP2, CTF13, MRPS8, INP2, CLN1, SKY1, FUS2, TOS6, PPN2, INN1, LSM7, POL1, SFB2, DSE4, HPF1, ZPS1, NGL1, UTP23,
UFE1, DIA2, YOR111W, THI72, NOC2, YOR296W, SNC2, MRPL40, SVS1, SUR1, ATP20, MED1, HTA2, HHF1, ECM19

Microarray analysis - WT vs TF Deletion (indirect evidence; Reimand 2010, PMID 20385592). Strain BY4741; S288C; R1158. Condition: Standard YPD conditions Dataset ewxtracted from The Longhorn Array Database (LAD). Transcription factor gene deletion. Genes negatively regulated (202):
PHO3, ATG42, SSE2, YPC1, SDS24, YBR287W, COS2, KTA1, YCL042W, GLK1, ATG22, AGP1, DFP3, HSP30, YDL241W, GYP7, YDL124W, YET3, STP4, PST1, SDH4, YEL075C, PRB1, FMP52, KRE29,

Systematic name: YER111C
Product: SBF complex DNA-binding subunit SWI4
